hinokinin biosynthesis (MetaCyc pathway)

2 reactions in ModelSEED biochemistry, ordered through shared intermediates.

1. O2 + Matairesinol + Reduced flavin <=> 2 H2O + H+ + Flavin + ((3R,4R)-4-(2H-1,3-benzodioxol-5-ylmethyl)-3-[(4-hydroxy-3-methoxyphenyl)methyl]oxolan-2-one
  unnamed reaction, rxn45933; EC 1.14.19.72
2. NADPH + O2 + H+ + ((3R,4R)-4-(2H-1,3-benzodioxol-5-ylmethyl)-3-[(4-hydroxy-3-methoxyphenyl)methyl]oxolan-2-one => 2 H2O + NADP + Hinokinin
  hinokinin synthase, rxn46705

Classes: Lignan Biosynthesis; Phenylpropanoid Derivative Biosynthesis; Secondary Metabolite Biosynthesis